A KEGG ortholog group

Pathways:
* Biofilm formation - Vibrio cholerae (map05111)

Modules:
* Vibrio cholerae pathogenicity signature, toxin coregulated pilus (M00852)

Functional classification:
* KEGG Orthology (KO) > Brite Hierarchies > Protein families: signaling and cellular processes > Secretion system
* Secretion system > Type II secretion system > Toxin co-regulated pilus biosynthesis protein

This ortholog is toxin coregulated pilus biosynthesis protein R.
KEGG ortholog K10963
Symbol: tcpR

References:
* Ogierman MA and Manning PA. TCP pilus biosynthesis in Vibrio cholerae O1: gene sequence of tcpC encoding an outer membrane lipoprotein. FEMS Microbiol Lett 76:179-84 (1992) PMID:1358749
